Relations of Homo sapiens RBBP7 in Comparative Toxicogenomics Database, through Pathway Commons
Pathway Commons computed the links between genes from records about chemicals. Many just mean that two genes share a chemical or a treatment in the cited papers.

RBBP7 has its expression controlled by FGF2 [PMID 37664457].
RBBP7 has its state changed by ADIPOQ [PMID 19081562, 27156127]; AKR1C3 [PMID 19010312, 20036328, 27156127]; BMP15 [PMID 22366471, 27156127]; BMP2 [PMID 23313114, 27156127]; CGA [PMID 19501113, 20378682, 22451503, 27156127]; CGB3 [PMID 8263139, 18191855, 19368227, 20130263, 22429990, 22461451 and 2 more]; CGB5 [PMID 8263139, 18191855, 19368227, 20130263, 22429990, 22461451 and 2 more]; CGB8 [PMID 8263139, 18191855, 19368227, 20130263, 22429990, 22461451 and 2 more]; COMT [PMID 15288375, 27156127]; CYP19A1 [PMID 9435150, 16024248, 16030167, 16054388, 16569475, 21259292 and 4 more]; CYP1A1 [PMID 27156127, 31374317]; CYP2C19 [PMID 9714305, 27156127]; ESR1 [PMID 16061840, 27156127]; ESRRA [PMID 20351196, 27156127]; FGF8 [PMID 27156127]; FGF9 [PMID 22798350, 27156127]; FSHB [PMID 8263139, 17028438, 18535249, 19081562, 19501113, 22067323 and 12 more]; GDF9 [PMID 22366471, 27156127]; HSD17B1 [PMID 16054388, 18855374, 27156127]; HSD17B12 [PMID 16166196, 17280614, 17641292, 27156127]; HSD17B2 [PMID 16054388, 27156127]; HSD17B4 [PMID 16054388, 27156127]; HSD17B7 [PMID 16054388, 27156127]; IGF1 [PMID 17656051, 19081562, 21239528, 21315524, 22798350, 23152920 and 2 more]; IGF2 [PMID 24055520, 27156127].
RBBP7 has its state changed by LHB [PMID 8263139, 19394185, 23433069, 27156127]; NAMPT [PMID 23315983, 27156127]; OGA; PRL [PMID 2943108, 12650681, 27156127]; SULT1E1 [PMID 27156127]; TGFB1 [PMID 18635743, 27156127]; TNF [PMID 16030167, 27156127].
RBBP7 is affected by 17beta-estradiol [PMID 16514628, 27156127]; 2,4,6-tribromophenol [PMID 31675489]; 2-amino-14,16-dimethyloctadecan-3-ol [PMID 32044396]; 3,3',5,5'-tetrabromobisphenol A [PMID 31675489]; 3-methylcholanthrene [PMID 20348232]; 4,4'-sulfonyldiphenol [PMID 34186270]; Copper [PMID 20971185]; FR900359 [PMID 37730182]; afimoxifene [PMID 16514628]; aristolochic acid A [PMID 33212167]; benzo[a]pyrene [PMID 27901495]; bisphenol A [PMID 29275510, 30903817, 34186270, 34947998]; bisphenol F [PMID 34186270]; caffeine [PMID 35688186]; carbamazepine [PMID 25979313]; cobalt dichloride [PMID 19320972, 19376846]; copper(II) sulfate [PMID 19549813]; cyclosporin A [PMID 25562108]; decabromodiphenyl ether [PMID 31675489]; dicrotophos [PMID 28302478]; enzyme inhibitor [PMID 23301498]; fulvestrant [PMID 16514628]; ivermectin [PMID 32959892]; leflunomide [PMID 28988120]; methoxyacetic acid [PMID 15103026].
RBBP7 is affected by mitomycin C [PMID 12760830]; ozone [PMID 23033980]; paracetamol [PMID 21420995, 22230336, 33387578]; perfluorooctanoic acid [PMID 26879310]; phenobarbital [PMID 19159669]; promegestone [PMID 15103026]; raloxifene hydrochloride [PMID 16514628]; sodium dichromate [PMID 12760830]; temozolomide [PMID 31758290]; uranium atom [PMID 15672453].
RBBP7 is in a complex with AHR; ESR1.